AT1 receptor signal transduction pathways that result in transcriptional NA neuromodulation (a) and increased firing rate (b) in neuronal cultures
Brain renin–angiotensin system dysfunction in hypertension: recent advances and perspectives. Shereeni J Veerasingham, et al. Br J Pharmacol. 2003 May;139(2):191-202. PMC1573858, F1

AT1 receptor signal transduction pathways that result in transcriptional NA neuromodulation (a) and increased firing rate (b) in neuronal cultures. (a) AT1 receptor activation increases the transcription of TH, D-βH and the NAT via a PLC-dependent Ras–Raf–MAP kinase pathway. This induces Fos and Jun by increasing c-fos and c-jun gene expression. PKC and PI3K mediate FRK and JNK activity, respectively, which in turn phosphorylate Fos and Jun, resulting in transactivation of the AP1 transcription complex. Interaction of the AP1 complex with AP1 binding sites in the promotor regions of TH, D-βH and the NAT results in transcription of these genes. A PI3K–PKB/Akt pathway (highlighted in red) uniquely mediates the augmented transcriptional NA neuromodulation in SHR neurons. Increased AP1 nuclear binding in SHR neurons may be due to enhanced PI3K-mediated JNK activity, resulting in subsequent increases in Jun phosphorylation and AP1 binding. (b) AT1 receptor activation inhibits IKv and IA, and stimulates ICa resulting in increased neuronal firing rate via PLC-mediated activation of PKC. PLC also activates CaMKII, which contributes to IKv inhibition. An additional signaling pathway that utilizes PI3K (pathway highlighted in red) mediates the enhanced Ang II-induced neuronal firing response in SHR neurons. Ang, angiotensin; AP1, activating protein 1; AT1R, angiotensin type 1 receptor; [Ca2+]i, intracellular calcium; CaMKII, calcium/calmodulin-dependent protein kinase II; DAG, diacylglycerol; D-βH, dopamine β-hydroxylase; FRK, Fos-regulating kinase; IA, transient A type K+ current; ICa, total Ca2+ current; IKv, delayed rectifier K+ current; IP3, inositol 1,4,5-triphosphate; JNK, c-Jun NH2-terminal kinase; MAPK, mitogen-activated protein kinase; NA, noradrenaline; NAT, NA transporter; PI3K, phosphoinositide-3-kinase; PKB, protein kinase B; PKC, protein kinase C; PLC, phospholipase C; TH, tyrosine hydroxylase.

Possible Homo sapiens genes, matched automatically to the figure's text: JUN, FOS, FRK, DBH, TH
